A mathematical model
Converted automatically from a diagram. The converter did not recognize some arrows, so a reaction below may stand for an inhibition or another kind of link.

Compartments: Complex (size 1); default (size 1)

Species
- Fabry: symbol species_0; in default; initial 0; OMIM:301500. DISEASE
- HEXA [default]: symbol species_1; initial 0; Ensembl ENSG00000213614
- GM1-beta-galactosidase (GLB): [default]: symbol species_2; initial 0; EC 3.2.1.23
- Sulfatide: symbol species_3; in default; initial 0. AKA O 3 S-3-Gal-Cer
- Metachromatic leukodystrophy: symbol species_4; in default; initial 0. DISEASE
- Globoside example 1: symbol species_5; in default; initial 0; CHEBI:88167. N-acetyl-beta-D-galactosaminyl-(1->3)-alpha-D-galactosyl-(1->4)-beta-D-galactosyl-(1->4)-beta-D-glucosyl-(1->1')-ceramide
- Sap-B [default]: symbol species_6; initial 0; UniProt P07602 PSAP. Sap-B is assumed to represent Saposin-B, which "stimulates the hydrolysis of galacto-cerebroside sulfate by arylsulfatase A (EC 3.1.6.8), GM1 gangliosides by beta-galactosidase (EC 3.2.1.23) and globotriaosylceramide by alpha-galactosidase A (EC 3.2.1.22). Saposin-B forms a solubilizing complex with the substrates of the sphingolipid hydrolases." Source: https://www.uniprot.org/uniprotkb/P07602/entry Alternative names: Cerebroside sulfate activator (CSAct) DispersinSphingolipid activator protein 1 (SAP-1) Sulfatide/GM1 activator
- Lysosomal acid lipase
deficiency: symbol species_7; in default; initial 0; OMIM:278000. AKA Wolman disease
- Krabbe disease-like disorder
due to saposin A deficiency: symbol species_8; in default; initial 0; OMIM:611722. DISEASE
- d7fea: symbol species_9; in default; initial 0
- HEXA [default]: symbol species_10; initial 0; Ensembl ENSG00000213614
- Sialidosis: symbol species_11; in default; initial 0; OMIM:256540. AKA galactasialidosis
- e507c: symbol species_12; in default; initial 0
- db6a9: symbol species_13; in default; initial 0
- Sap-C [default]: symbol species_14; initial 0; UniProt P07602 PSAP. Sap-C is assumed to represent Saposin-C, which " stimulates the hydrolysis of glucosylceramide by beta-glucosylceramidase (EC 3.2.1.45) and galactosylceramide by beta-galactosylceramidase (EC 3.2.1.46). Saposin-C apparently acts by combining with the enzyme and acidic lipid to form an activated complex, rather than by solubilizing the substrate." Source:[https://www.uniprot.org/uniprotkb/P07602/entry] Alternative names: A1 activatorCo-beta-glucosidaseGlucosylceramidase activatorSphingolipid activator protein 2 (SAP-2)
- Metachromic leukodystrophy-like disorder
due to saposin B deficiency: symbol species_15; in default; initial 0; OMIM:249900. DISEASE
- ebdf2: symbol species_16; in default; initial 0
- Tay-Sachs
GM2-gangliosidosis AB-variant
Sandhoff: symbol species_17; in default; initial 0
- GM3: symbol species_18; in default; initial 0; CHEBI:79210. ganglioside GM3 AKA Α(2,3)NeuAc-Gal-ß(1-4)-Glc-Cer
- Sap-B [default]: symbol species_19; initial 0; UniProt P07602 PSAP. Sap-B is assumed to represent Saposin-B, which "stimulates the hydrolysis of galacto-cerebroside sulfate by arylsulfatase A (EC 3.1.6.8), GM1 gangliosides by beta-galactosidase (EC 3.2.1.23) and globotriaosylceramide by alpha-galactosidase A (EC 3.2.1.22). Saposin-B forms a solubilizing complex with the substrates of the sphingolipid hydrolases." Source: https://www.uniprot.org/uniprotkb/P07602/entry Alternative names: Cerebroside sulfate activator (CSAct) DispersinSphingolipid activator protein 1 (SAP-1) Sulfatide/GM1 activator
- f66fe: symbol species_20; in default; initial 0
- d5e1e: symbol species_21; in default; initial 0
- digalactosylceramide alpha: symbol species_22; in default; initial 0; CHEBI:134506. alpha-D-galactosyl-(1->4)-beta-D-galactosyl-N-(pentacosanoyl)sphingosine
- c63d4: symbol species_23; in default; initial 0
- digalactosylceramide: symbol species_24; in default; initial 0; CHEBI:134506. AKA Gal-α(1-4)-Gal-Cer
- Ceramide: symbol species_25; in default; initial 0; CHEBI:17761
- glucosylceramide-beta-glucosidase [default]: symbol species_26; initial 0; UniProt P04062 GBA1. Based on disorder (Goucher), this enzyme is assumed to be GBA)
- Combined saposin deficiency: symbol species_27; in default; initial 0; OMIM:611721. DISEASE
- beta-hexosaminidase A, B: [default]: symbol species_28; initial 0; EC 3.2.1.52
- Globoside example 2: symbol species_29; in default; initial 0; CHEBI:18259. N-acetyl-beta-D-galactosaminyl-(1->3)-alpha-D-galactosyl-(1->4)-beta-D-galactosyl-(1->4)-beta-D-glucosyl-(1->1')-N-acylsphing-4-enine
- Sap-B [default]: symbol species_30; initial 0; InterPro IPR008139. SaposinB
- Sphingosine: symbol species_31; in default; initial 0
- alpha-galactosidase A [default]: symbol species_32; initial 0; GeneID 2717
- GM1: symbol species_33; in default; initial 0; CHEBI:18216. aka ganglioside GM1a, GM1a AKA Gal-ß(1-3)-GalNAc-Gal[NeuAc]-Glc-Cer
- b16f4: symbol species_34; in default; initial 0
- e1c1d: symbol species_35; in default; initial 0
- acid ceramidase: symbol species_36; in default; initial 0; EC 3.5.1.23. Acid ceramidase (N-acylsphingosine deacylase, ASAH1)
- lactosylceramide: symbol species_37; in default; initial 0. AKA Gal-ß(1-4)-Glc-Cer
- HEXA [default]: symbol species_38; initial 0; UniProt P06865 HEXA. Hexosaminidase A; HEXA and the cofactor GM2 activator protein catalyze the degradation of the GM2 gangliosides
- Protein1
Protein2: symbol species_39; in Complex; initial 0
- SCARB2: symbol species_40; in default; initial 0; GeneID 950. AKA scavenger receptor class B, member 2/ lysosomal intergral membrane protein 2
- GM2-activator [default]: symbol species_41; initial 0; GeneID 2760
- GLB1 [default]: symbol species_42; initial 0; Ensembl ENSG00000170266. GM1-beta-galactosidase 1
- glucosylceramide: symbol species_43; in default; initial 0. AKA Glc-ß(1-1)-Cer
- GA2: symbol species_44; in default; initial 0; CHEBI:27731. ganglioside GA2 AKA GalNAc-ß-(1-4)-Gal-Glc-Cer
- GM1-gangliosidosis: symbol species_45; in default; initial 0; OMIM:230500. DISEASE
- ddadf: symbol species_46; in default; initial 0
- globotriaosylceramide: symbol species_47; in default; initial 0; PubChem 66616222. also known as CD77, Gb3, and ceramide trihexoside AKA Gal-α(1-4)-Gal-Glc-Cer
- GM1-beta-galactosidease (GLB):: symbol species_48; in default; initial 0; EC 3.2.1.23
- GalCer-beta-galactosidase: symbol species_49; in default; initial 0; EC 3.2.1.46. GALCERase
- Sap-C [default]: symbol species_50; initial 0; UniProt P07602 PSAP. Sap-C is assumed to represent Saposin-C, which " stimulates the hydrolysis of glucosylceramide by beta-glucosylceramidase (EC 3.2.1.45) and galactosylceramide by beta-galactosylceramidase (EC 3.2.1.46). Saposin-C apparently acts by combining with the enzyme and acidic lipid to form an activated complex, rather than by solubilizing the substrate." Source:[https://www.uniprot.org/uniprotkb/P07602/entry] "Saposin C is one of four homologous proteins derived from sequential cleavage of the saposin precursor protein, prosaposin." [PMID:22652185] Alternative names: A1 activatorCo-beta-glucosidaseGlu
- HEXB [default]: symbol species_51; initial 0; UniProt P07686 HEXB
- Niemann-Pick C2: symbol species_52; in default; initial 0; OMIM:607625. DISEASE
- GM2-activator [default]: symbol species_53; initial 0; GeneID 2760
- Sap-C [default]: symbol species_54; initial 0; UniProt P07602 PSAP. Sap-C is assumed to represent Saposin-C, which " stimulates the hydrolysis of glucosylceramide by beta-glucosylceramidase (EC 3.2.1.45) and galactosylceramide by beta-galactosylceramidase (EC 3.2.1.46). Saposin-C apparently acts by combining with the enzyme and acidic lipid to form an activated complex, rather than by solubilizing the substrate." Source:[https://www.uniprot.org/uniprotkb/P07602/entry] Alternative names: A1 activatorCo-beta-glucosidase Glucosylceramidase activator Sphingolipid activator protein 2 (SAP-2)
- b9001: symbol species_55; in default; initial 0
- NPC2: symbol species_56; in default; initial 0; GeneID 10577. AKA scavenger receptor class B, member 2/ lysosomal intergral membrane protein 2
- sialidase 4: symbol species_57; in default; initial 0; UniProt Q8WWR8 NEU4
- HEXA [default]: symbol species_58; initial 0; Ensembl ENSG00000213614
- Gaucher disease-like disorder
due to saposin C deficiency: symbol species_59; in default; initial 0; OMIM:610539. DISEASE
- sialidase 3: symbol species_60; in default; initial 0; UniProt Q9UQ49 NEU3
- f4529: symbol species_61; in default; initial 0
- glucosylceramide-beta-glucosidase [default]: symbol species_62; initial 0; UniProt P54803 GALC. Based on disorder (Krabbe), this enzyme is assumed to be GALC)
- c2515: symbol species_63; in default; initial 0
- Globoside: symbol species_64; in default; initial 0; CHEBI:61360. AKA GalNAc -ß(1-3)Gal-Glc-Cer
- Gaucher: symbol species_65; in default; initial 0; OMIM:230800. DISEASE
- Sandhoff: symbol species_66; in default; initial 0; OMIM:268800. DISEASE
- sialidase 2: symbol species_67; in default; initial 0; UniProt Q9Y3R4 NEU2
- Sap-A: symbol species_68; in default; initial 0; InterPro IPR003119
- PSAP: symbol species_69; in default; initial 0; GeneID 5660
- Niemann-Pick B
Niemann-Pick A: symbol species_70; in default; initial 0
- acrylsulfatase A: symbol species_71; in default; initial 0; Ensembl ENSG00000100299. Arylsulfatase A (or cerebroside-sulfatase)
- Niemann-Pick C1: symbol species_72; in default; initial 0; OMIM:257220. DISEASE
- HEXB [default]: symbol species_73; initial 0; UniProt P07686 HEXB
- GLB1 [default]: symbol species_74; initial 0; Ensembl ENSG00000170266. GM1-beta-galactosidase 1
- sphingomyelinase: symbol species_75; in default; initial 0; EC 3.1.4.12. Sphingomyelin phosphodiesterase (also known as neutral sphingomyelinase, sphingomyelinase, or SMase)
- Farber: symbol species_76; in default; initial 0; OMIM:228000. DISEASE
- Sap-B [default]: symbol species_77; initial 0; UniProt P07602 PSAP. Sap-B is assumed to represent Saposin-B, which "stimulates the hydrolysis of galacto-cerebroside sulfate by arylsulfatase A (EC 3.1.6.8), GM1 gangliosides by beta-galactosidase (EC 3.2.1.23) and globotriaosylceramide by alpha-galactosidase A (EC 3.2.1.22). Saposin-B forms a solubilizing complex with the substrates of the sphingolipid hydrolases." Source: https://www.uniprot.org/uniprotkb/P07602/entry Alternative names: Cerebroside sulfate activator (CSAct) DispersinSphingolipid activator protein 1 (SAP-1) Sulfatide/GM1 activator
- sialidase: symbol species_78; in default; initial 0; InterPro IPR004124
- galactosyl-ceramide: symbol species_79; in default; initial 0. Galactocerebroside AKA Gal-ß(1-1)-Cer
- GM2A : symbol species_80; in default; initial 0; GeneID 2760. GM2-Activator
- c50e5: symbol species_81; in default; initial 0
- Sap-B [default]: symbol species_82; initial 0; InterPro IPR008139
- Krabbe: symbol species_83; in default; initial 0; OMIM:245200. Disease
- beta-hexosaminidase A, B: [default]: symbol species_84; initial 0; EC 3.2.1.52
- f8336: symbol species_85; in default; initial 0
- GLB1 [default]: symbol species_86; initial 0; Ensembl ENSG00000170266. GM1-beta-galactosidase 1
- Sphingomyelin: symbol species_87; in default; initial 0
- Action myoclonal renal 
failure syndrome: symbol species_88; in default; initial 0; OMIM:254900. DISEASE
- GM2: symbol species_89; in default; initial 0; CHEBI:79218. ganglioside GM2 AKA GalNAc-ß(1-4)-Gal[NeuAc]-Glc-Cer
- alpha-galactosidase A [default]: symbol species_90; initial 0; GeneID 2717
- LIPA: symbol species_91; in default; initial 0; Ensembl ENSG00000107798. AKA scavenger receptor class B, member 2/ lysosomal intergral membrane protein 2
- GM1-beta-galactosidase (GLB): [default]: symbol species_92; initial 0; EC 3.2.1.23
- sialidase 1: symbol species_93; in default; initial 0; UniProt Q99519 NEU1
- Sap-B [default]: symbol species_94; initial 0; UniProt P07602 PSAP. Sap-B is assumed to represent Saposin-B, which "stimulates the hydrolysis of galacto-cerebroside sulfate by arylsulfatase A (EC 3.1.6.8), GM1 gangliosides by beta-galactosidase (EC 3.2.1.23) and globotriaosylceramide by alpha-galactosidase A (EC 3.2.1.22). Saposin-B forms a solubilizing complex with the substrates of the sphingolipid hydrolases." Source: https://www.uniprot.org/uniprotkb/P07602/entry Alternative names: Cerebroside sulfate activator (CSAct) DispersinSphingolipid activator protein 1 (SAP-1) Sulfatide/GM1 activator
- NPC1: symbol species_95; in default; initial 0; GeneID 4864. AKA scavenger receptor class B, member 2/ lysosomal intergral membrane protein 2
- eb8a9: symbol species_96; in default; initial 0
- digalactosylceramide beta: symbol species_97; in default; initial 0; CHEBI:134507
- GA1: symbol species_98; in default; initial 0; CHEBI:27938. ganglioside GA1 AKA Gal-ß(1-3)-GalNAc-Gal-Glc-Cer

Reactions
1. c4f48 (catalysis): LIPA => Lysosomal acid lipase
deficiency
2. b50e1 (biochemical reaction): GM2 => GM3 + Tay-Sachs
GM2-gangliosidosis AB-variant
Sandhoff
   catalyst: db6a9
   rhea 47969, PMID 9694901, PMID 8123671
3. fc974 (catalysis): PSAP => Metachromic leukodystrophy-like disorder
due to saposin B deficiency
4. f4a33 (biochemical reaction): galactosyl-ceramide => Ceramide + Krabbe
   catalyst: e507c
5. e566f (biochemical reaction): c2515 => globotriaosylceramide + Sandhoff
   catalyst: eb8a9
6. f34d7 (catalysis): PSAP => Combined saposin deficiency
7. bc10b (biochemical reaction): lactosylceramide => glucosylceramide
   catalyst: ddadf
8. aeb31 (biochemical reaction): globotriaosylceramide => lactosylceramide + Fabry
   catalyst: f4529
9. f40c6 (biochemical reaction): GM3 => lactosylceramide + Sialidosis
   catalyst: b16f4
10. ff19c (catalysis): SCARB2 => Action myoclonal renal 
failure syndrome
11. f9b47 (catalysis): PSAP => Gaucher disease-like disorder
due to saposin C deficiency
12. c1067 (biochemical reaction): glucosylceramide => Ceramide + Gaucher
   catalyst: d7fea
13. f3ad4 (catalysis): PSAP => Krabbe disease-like disorder
due to saposin A deficiency
14. ee0ed (biochemical reaction): c63d4 => galactosyl-ceramide + Fabry
   catalyst: e1c1d
15. e5db2 (biochemical reaction): GA1 => GA2 + GM1-gangliosidosis
   catalyst: c50e5
16. ef484 (biochemical reaction): Sphingomyelin => Ceramide + Niemann-Pick B
Niemann-Pick A
   catalyst: sphingomyelinase
17. b7aec (biochemical reaction): GM1 => GM2 + GM1-gangliosidosis
   catalysts: f66fe, f8336
   rhea 48282, PMID 9582303
18. bc663 (catalysis): NPC1 => Niemann-Pick C1
19. af9de (biochemical reaction): Sulfatide => galactosyl-ceramide + Metachromatic leukodystrophy
   catalyst: ebdf2
20. c3255 (biochemical reaction): Ceramide => Sphingosine + Farber
   catalyst: d5e1e
21. a6a0f (catalysis): NPC2 => Niemann-Pick C2
22. c414e (biochemical reaction): GA2 => lactosylceramide + Sandhoff
   catalyst: b9001

This is WP4153 (SBML model, repository egonw/lipidmaps-wp-curation).

Publication: PMID 12011101, PMID 19014978, PMID 16854371

The degradation of SphingoLipids (SLs) occurs through a series of specific hydrolases in the lysosome, after the compounds have been transported via the endosomal pathway. Disorders resulting from an enzyme defect are highlighted in pink. Hydrolase defects result in accumulation and lysosomal storage of substrates, leading to cell pathology. This pathway was inspired by Edition 5, Chapter 60 of the book of Blau (ISBN 9783030677268); Ed.4 Ch.25
Proteins on this pathway have targeted assays available via the [https://assays.cancer.gov/available_assays?wp_id=WP4153 CPTAC Assay Portal] New Pathway on Sphingolipids. Test pathway to include dieases in pathways, in order to deduce biomarkers.
[-:-] Unknown node in line: BiopaxRef [-:-] Unknown node in line: BiopaxRef [ARROW:f68db] Invalid interaction type "ARROW" as an output from reaction. [ARROW:de120] Invalid interaction type "ARROW" as an output from reaction. [ARROW:d1311] Invalid interaction type "ARROW" as an output from reaction. [ARROW:cb5c0] Invalid interaction type "ARROW" as an output from reaction. [ARROW:d7353] Invalid interaction type "ARROW" as an output from reaction. [ARROW:a7c5c] Invalid interaction type "ARROW" as an output from reaction. [ARROW:dfc46] Invalid interaction type "ARROW" as an output from reaction. [ARROW:de954] Invalid interaction type "ARROW" as an output from reaction. [CONVERSION:c8f24] Invalid interaction type "CONVERSION" as an output from reaction. [ARROW:d13a3] Invalid interaction type "ARROW" as an output from reaction. [ARROW:fd06f] Invalid interaction type "ARROW" as an output from reaction. [ARROW:d8bca] Invalid interaction type "ARROW" as an output from reaction. [ARROW:de49a] Invalid interaction type "ARROW" as an output from reaction. [BiopaxReference:bd5] Publication type is not supported. [Label:d561f] Label cannot be part of reaction. Tranforming to Unknown [Label:f7b02] Label cannot be part of reaction. Tranforming to Unknown [Label:bbdc5] Label cannot be part of reaction. Tranforming to Unknown [Label:d7453] Label cannot be part of reaction. Tranforming to Unknown [Label:f25d7] Label cannot be part of reaction. Tranforming to Unknown [Label:d60a9] Label cannot be part of reaction. Tranforming to Unknown [Label:e069c] Label cannot be part of reaction. Tranforming to Unknown [Label:a2b8e] Label cannot be part of reaction. Tranforming to Unknown [Label:fb734] Label cannot be part of reaction. Tranforming to Unknown [Label:d27b9] Label cannot be part of reaction. Tranforming to Unknown [Label:f8ff4] Label cannot be part of reaction. Tranforming to Unknown [Label:fbf44] Label cannot be part of reaction. Tranforming to Unknown [Label:bded3] Label cannot be part of reaction. Tranforming to Unknown [Label:bf5dc] Label cannot be part of reaction. Tranforming to Unknown [Label:f6cbb] Label cannot be part of reaction. Tranforming to Unknown [Label:dc68c] Label cannot be part of reaction. Tranforming to Unknown [Label:f9586] Label cannot be part of reaction. Tranforming to Unknown [Label:a5a53] Label cannot be part of reaction. Tranforming to Unknown [Label:b5467] Label cannot be part of reaction. Tranforming to Unknown [BiopaxReference:eee] Publication type is not supported.